Organism: Chlamydomonas reinhardtii (Chlamydomonas smithii)

Sub-pathway: D-glyceraldehyde 3-phosphate and glycerone phosphate from D-glucose
Step 4 of 4: Fructose-bisphosphate aldolase 1, chloroplastic, gene ALDCHL, UniProt Q42690, EC 4.1.2.13
  beta-D-fructose 1,6-bisphosphate = D-glyceraldehyde 3-phosphate + dihydroxyacetone phosphate [RHEA:14729]
  Location: Plastid, chloroplast

Sub-pathway: pyruvate from D-glyceraldehyde 3-phosphate
Step 1 of 5: Glyceraldehyde-3-phosphate dehydrogenase, cytosolic, gene GAPC, UniProt P49644, EC 1.2.1.12
  D-glyceraldehyde 3-phosphate + phosphate + NAD(+) = (2R)-3-phospho-glyceroyl phosphate + NADH + H(+) [RHEA:10300]
  Location: Cytoplasm
  Function: Key enzyme in glycolysis that catalyzes the first step of the pathway by converting D-glyceraldehyde 3-phosphate (G3P) into 3-phospho-D-glyceroyl phosphate. Essential for the maintenance of cellular ATP levels and carbohydrate metabolism (By similarity).
Step 4 of 5: Enolase, gene ENO, UniProt P31683, EC 4.2.1.11
  (2R)-2-phosphoglycerate = phosphoenolpyruvate + H2O [RHEA:10164]
  Cofactors: Mg(2+)
  Location: Cytoplasm

Pathway: glycolysis (carbohydrate degradation) in Chlamydomonas reinhardtii (Chlamydomonas smithii).
